Type: protein
Organism: Homo sapiens

Curated causal relations that act on it:
- MTFP1 (Mitochondrial fission process protein 1) increases the expression of [this protein] by transcriptional regulation (indirect).
  Evidence (PMID 41663153; Homo sapiens, PANC-1 cell): MTFP1 OE increased the mRNA and protein levels of [this protein], while KD of MTFP1 had the opposite effects
- MYC (Myc proto-oncogene protein) increases the expression of [this protein] by transcriptional regulation.
  Evidence (PMID 41663153; Homo sapiens, PANC-1 cell): When silencing c-MYC expression by siRNA, we observed that MTFP1-induced transcriptional activation and protein upregulation of [this protein] was significantly attenuated

Regulated entity: SLC1A5
Identifier: Q15758
Protein name: Neutral amino acid transporter B(0)